Candidate Homo sapiens genes, from OCR of the figure and alias matching: CTTNBP2, ASZ1, ATP6AP1

Caption: (A) Proposed pathway for PNP catabolism in Pseudomonas sp. strain WBC-3 (modified after Zhang et al., ) pnpA and pnpB are PNP 4-monooxygenase and p-benzoquinone reductase respectively; pnpCDEF encode α- and β-subunits of hydroquinone dioxygenase, γ-hydroxymuconic semialdehyde dehydrogenase and maleylacetate reductase, respectively. (B) Schematic of the regulatory circuit of the PNP catabolic cluster in Pseudomonas sp. strain WBC-3 (figure not drawn to scale, modified after Zhang et al., ). Four ellipses stand for PnpR tetramer, and four diamonds stand for PnpM tetramer. The curved and dotted arrow stands for binding of para-nitrophenol (PNP) with PnpR or PnpM. The down arrows stand for PnpR's activating four operons of pnpA, pnpB, pnpCDEFG, and pnpR. The up arrows stand for PnpM's activating two operons of pnpCDEFG and pnpA1M.PnpR regulates transcription initiation in four regions pnpA, pnpB, pnpCDEFG, and pnpR. PnpM regulates transcription initiation in two regions pnpCDEFG and pnpA1M.
Paper: PnpM, a LysR-Type Transcriptional Regulator Activates the Hydroquinone Pathway in para-Nitrophenol Degradation in Pseudomonas sp. Strain WBC-3. Jin-Pei Wang, et al. Front Microbiol. 2017;8:1714. PMC5603801, Figure 1
Pathway figure: Proposed pathway for PNP catabolism in Pseudomonas sp
